hsa-miR-455-3p
Mus musculus, miRTarBase

Content: experimentally tested microRNA to target interactions; genes are those of the organism named

Weak evidence from HITS-CLIP聽, PMID 24038734 (5):
Fut1, Gnl3l, Ing5, Mobp, Srsf1
